Pathway: Amino-acid metabolism
Organism: Danio rerio (Zebrafish) (Brachydanio rerio)

Class: Amino-acid metabolism

Member: Dehydrogenase/reductase SDR family member 6, gene bdh2, UniProt Q561X9, EC 1.1.1.-, 1.1.1.30, 1.1.1.104
  4-oxo-L-proline + NADH + H(+) => cis-4-hydroxy-L-proline + NAD(+) [RHEA:13601]
  (R)-3-hydroxybutanoate + NAD(+) = acetoacetate + NADH + H(+) [RHEA:20521]
  Location: Cytoplasm
  Function: NAD(H)-dependent dehydrogenase/reductase with a preference for cyclic substrates (By similarity). Catalyzes stereoselective conversion of 4-oxo-L-proline to cis-4-hydroxy-L-proline, likely a detoxification mechanism for ketoprolines (By similarity). Mediates the formation of 2,5-dihydroxybenzoate (2,5-DHBA), a siderophore that chelates free cytoplasmic iron, thereby regulating iron transport and homeostasis while protecting cells against free radical-induced oxidative stress. The iron-siderophore complex is imported into mitochondria, providing an iron source for mitochondrial metabolic processes in particular heme synthesis (By similarity). May act as a 3-hydroxybutyrate dehydrogenase (By similarity).
  Evidence for the pathway: by similarity
Member: N-fatty-acyl-amino acid synthase/hydrolase PM20D1.1, gene pm20d1.1, UniProt Q32LT9, EC 3.5.1.114, 3.5.1.14
  an N-acyl-L-amino acid + H2O <=> an L-alpha-amino acid + a carboxylate [RHEA:15565]
  an N-acyl-aromatic L-alpha-amino acid + H2O <=> an aromatic L-alpha-amino acid + a carboxylate [RHEA:54184]
  N-(5Z,8Z,11Z,14Z)-eicosatetraenoyl-glycine + H2O <=> (5Z,8Z,11Z,14Z)-eicosatetraenoate + glycine [RHEA:64108]
  N-hexadecanoyl-L-phenylalanine + H2O => hexadecanoate + L-phenylalanine [RHEA:64124]
  N-octadecanoyl-L-phenylalanine + H2O => octadecanoate + L-phenylalanine [RHEA:64128]
  N-(4Z,7Z,10Z,13Z,16Z,19Z-docosahexaenoyl)-L-phenylalanine + H2O => (4Z,7Z,10Z,13Z,16Z,19Z)-docosahexaenoate + L-phenylalanine [RHEA:64132]
  N-(9Z-octadecenoyl)-L-asparagine + H2O => L-asparagine + (9Z)-octadecenoate [RHEA:64136]
  N-(9Z-octadecenoyl)glycine + H2O => (9Z)-octadecenoate + glycine [RHEA:51316]
  N-(9Z-octadecenoyl)-L-lysine + H2O => L-lysine + (9Z)-octadecenoate [RHEA:64192]
  N-(9Z-octadecenoyl)-L-methionine + H2O => (9Z)-octadecenoate + L-methionine [RHEA:64144]
  N-(9Z-octadecenoyl)-L-serine + H2O => L-serine + (9Z)-octadecenoate [RHEA:51352]
  N-(9Z-octadecenoyl)-L-tryptophan + H2O => L-tryptophan + (9Z)-octadecenoate [RHEA:64176]
  N-(9Z-octadecenoyl)-L-tyrosine + H2O => L-tyrosine + (9Z)-octadecenoate [RHEA:64184]
  N-(9Z-octadecenoyl)-L-glutamine + H2O => L-glutamine + (9Z)-octadecenoate [RHEA:51356]
  N-(5Z,8Z,11Z,14Z-eicosatetraenoyl)-L-serine + H2O <=> (5Z,8Z,11Z,14Z)-eicosatetraenoate + L-serine [RHEA:64116]
  (5Z,8Z,11Z,14Z)-eicosatetraenoate + L-phenylalanine <=> N-(5Z,8Z,11Z,14Z-eicosatetraenoyl)-L-phenylalanine + H2O [RHEA:51312]
  N-(9Z-octadecenoyl)-L-leucine + H2O <=> L-leucine + (9Z)-octadecenoate [RHEA:51360]
  L-phenylalanine + (9Z)-octadecenoate <=> N-(9Z-octadecenoyl)-L-phenylalanine + H2O [RHEA:51300]
  Cofactors: Zn(2+)
  Regulation: Lipoproteins are powerful coactivators of PM20D1 activity in vitro and NAA biosynthesis in vivo.
  Location: Secreted
  Evidence for the pathway: by similarity
Member: N-fatty-acyl-amino acid synthase/hydrolase PM20D1.2, gene pm20d1.2, UniProt Q08BB2, EC 3.5.1.114, 3.5.1.14
  an N-acyl-L-amino acid + H2O <=> an L-alpha-amino acid + a carboxylate [RHEA:15565]
  an N-acyl-aromatic L-alpha-amino acid + H2O <=> an aromatic L-alpha-amino acid + a carboxylate [RHEA:54184]
  N-(5Z,8Z,11Z,14Z)-eicosatetraenoyl-glycine + H2O <=> (5Z,8Z,11Z,14Z)-eicosatetraenoate + glycine [RHEA:64108]
  N-hexadecanoyl-L-phenylalanine + H2O => hexadecanoate + L-phenylalanine [RHEA:64124]
  N-octadecanoyl-L-phenylalanine + H2O => octadecanoate + L-phenylalanine [RHEA:64128]
  N-(4Z,7Z,10Z,13Z,16Z,19Z-docosahexaenoyl)-L-phenylalanine + H2O => (4Z,7Z,10Z,13Z,16Z,19Z)-docosahexaenoate + L-phenylalanine [RHEA:64132]
  N-(9Z-octadecenoyl)-L-asparagine + H2O => L-asparagine + (9Z)-octadecenoate [RHEA:64136]
  N-(9Z-octadecenoyl)glycine + H2O => (9Z)-octadecenoate + glycine [RHEA:51316]
  N-(9Z-octadecenoyl)-L-lysine + H2O => L-lysine + (9Z)-octadecenoate [RHEA:64192]
  N-(9Z-octadecenoyl)-L-methionine + H2O => (9Z)-octadecenoate + L-methionine [RHEA:64144]
  N-(9Z-octadecenoyl)-L-serine + H2O => L-serine + (9Z)-octadecenoate [RHEA:51352]
  N-(9Z-octadecenoyl)-L-tryptophan + H2O => L-tryptophan + (9Z)-octadecenoate [RHEA:64176]
  N-(9Z-octadecenoyl)-L-tyrosine + H2O => L-tyrosine + (9Z)-octadecenoate [RHEA:64184]
  N-(9Z-octadecenoyl)-L-glutamine + H2O => L-glutamine + (9Z)-octadecenoate [RHEA:51356]
  N-(5Z,8Z,11Z,14Z-eicosatetraenoyl)-L-serine + H2O <=> (5Z,8Z,11Z,14Z)-eicosatetraenoate + L-serine [RHEA:64116]
  (5Z,8Z,11Z,14Z)-eicosatetraenoate + L-phenylalanine <=> N-(5Z,8Z,11Z,14Z-eicosatetraenoyl)-L-phenylalanine + H2O [RHEA:51312]
  N-(9Z-octadecenoyl)-L-leucine + H2O <=> L-leucine + (9Z)-octadecenoate [RHEA:51360]
  L-phenylalanine + (9Z)-octadecenoate <=> N-(9Z-octadecenoyl)-L-phenylalanine + H2O [RHEA:51300]
  Cofactors: Zn(2+)
  Regulation: Lipoproteins are powerful coactivators of PM20D1 activity in vitro and NAA biosynthesis in vivo.
  Location: Secreted
  Evidence for the pathway: by similarity
